Organism: Homo sapiens

Regulation collected from pathway and interaction resources:
AR (Androgen receptor) regulates transcription of [this gene product] [HTRIdb; PMID 20610535]

Target: PGPEP1L
Identifier: A6NFU8
Protein name: Pyroglutamyl-peptidase 1-like protein